Coenzyme A biosynthesis in Elusimicrobium minutum (strain Pei191)

Class: Cofactor biosynthesis

Sub-pathway: CoA from (R)-pantothenate
Step 1 of 5: Type III pantothenate kinase, gene coaX (Emin_0395), UniProt B2KBD0, EC 2.7.1.33
  (R)-pantothenate + ATP = (R)-4'-phosphopantothenate + ADP + H(+) [RHEA:16373]
  Cofactors: NH4(+), K(+)
  Location: Cytoplasm
  Function: Catalyzes the phosphorylation of pantothenate (Pan), the first step in CoA biosynthesis.
  Evidence for the pathway: by sequence model
